Vindoline Formation in Shoot Cultures of Catharanthus roseus is Synchronously Activated with Morphogenesis Through the Last Biosynthetic Step
Vindoline Formation in Shoot Cultures of Catharanthus roseus is Synchronously Activated with Morphogenesis Through the Last Biosynthetic Step. Freddy Campos-Tamayo, et al. Ann Bot. 2008 Sep;102(3):409-415. PMC2701790, F1

Condensed scheme of the biosynthetic pathway of vindoline. Abbreviations: TDC, tryptophan decarboxylase; EST, strictosidine synthase; D4H, deacetoxyvindoline 4-hydroxylase; DAT, deacetylvindoline acetyl CoA acetyltransferase.

Text mining of the figure suggests these Homo sapiens genes: SLC6A3
